Pathway figure: The Plastidial 2-C-Methyl-d-Erythritol 4-Phosphate Pathway Provides the Isoprenyl Moiety for Protein Geranylgeranylation in Tobacco BY-2 Cells
Paper: The Plastidial 2-C-Methyl-d-Erythritol 4-Phosphate Pathway Provides the Isoprenyl Moiety for Protein Geranylgeranylation in Tobacco BY-2 Cells. Esther Gerber, et al. Plant Cell. 2009 Jan;21(1):285-300. PMC2648074, F11

Caption: Biosynthetic Origins of Farnesyl Diphosphate and Geranylgeranyl Diphosphate in BY-2 Cells for Protein Farnesylation and Geranylgeranylation, Respectively.CaaX, isoprenylation motif; DMAPP, dimethyl allyl diphosphate; DXP, 1-deoxy-d-xylulose 5-phosphate; FDS, farnesyl diphosphate synthase; GGDS, geranylgeranyl diphosphate synthase; G3P, d-glyceraldehyde 3-phosphate; GPP, geranyl diphosphate; IPP, isopentenyl diphosphate; PYR, pyruvate.
